KCNJ5 (Homo sapiens): relations recorded in HumanCyc
The pairs below are inferred automatically from reactions and complexes. Any citations are for those, not for the pair itself.

KCNJ5 catalyses a step that follows the step catalysed by SLC24A1.
KCNJ5 catalyses a step that precedes the step catalysed by SLC24A1.
KCNJ5 controls transport of the chemical potassium(1+) [PMID 9023774, 9230439, 9452476, 9831708, 10025409, 10219239 and 51 more].